Pathway figure: Mercury-induced neurotoxicity and BN attenuates mercury neurotoxicity.Hg-induced neurotoxicity was partially elucidated by distributing glutamate and calcium homeostasis, as well as ROS generation
Paper: Mercury-induced neurotoxicity and neuroprotective effects of berberine. Ahmed E. Abdel Moneim. Neural Regen Res. 2015 Jun;10(6):881-882. PMC4498341, F1

Caption: Mercury-induced neurotoxicity and BN attenuates mercury neurotoxicity.Hg-induced neurotoxicity was partially elucidated by distributing glutamate and calcium homeostasis, as well as ROS generation. The three events activate neuronal death pathway. Whereas, BN possesses neuroprotection via antioxidant defense stimulation, increasing the anti-apoptotic signaling, and decreasing the apoptotic signaling and the NMDA receptors. BN: Berberine; Ca++: calcium ion (yellow ball); EAAT2: excitatory amino-acid transporter 2; Gln: glycine; Glu: glutamate (red ball); Hg++: mercury ion; NMDA: N-methyl-D-aspartate; ROS: reactive oxygen species.
